EC 2.1.1.80: protein-glutamate O-methyltransferase (BRENDA)
Reaction: S-adenosyl-L-methionine + protein L-glutamate = S-adenosyl-L-homocysteine + protein L-glutamate methyl ester
Class: Transferases > Transferring one-carbon groups > Methyltransferases
Synonyms: chemotaxis receptor methyltransferase, CheR, CheR1, CheR2, CheR3, EC 2.1.1.24, FrzF, glutamate-MTase, MCP methyltransferase I, MCP methyltransferase II, methyl-accepting chemotaxis protein methyltransferase II, methyl-accepting chemotaxis protein O-methyltransferase, methyltransferase CheR, methyltransferase, protein O-, O-MTase, OMTF3, PCMT, protein carboxyl O-methyltransferase, protein carboxyl-methylase, protein carboxyl-O-methyltransferase, protein carboxylmethyltransferase II, protein carboxymethylase, protein carboxymethyltransferase, protein methylase II, protein methyltransferase, protein methyltransferase II, protein O-methyltransferase, protein(aspartate)methyltransferase, protein(carboxyl)methyltransferase, R0248, S-adenosylmethionine-glutamyl methyltransferase, S-adenosylmethionine:protein-carboxyl O-methyltransferase

Simms, S.A.; Stock, A.M.; Stock, J.B. Purification and characterization of the S-adenosylmethionine:glutamyl methyltransferase that modifies membrane chemoreceptor proteins in bacteria (1987), J. Biol. Chem., 262, 8537-8543.
Organisms: Salmonella enterica subsp. enterica serovar Typhimurium
Natural substrates and products: S-adenosyl-L-methionine + protein L-glutamate -> S-adenosyl-L-homocysteine + protein L-glutamate methyl ester (membrane chemoreceptor proteins)
Substrates and products: S-adenosyl-L-methionine + protein L-glutamate -> S-adenosyl-L-homocysteine + protein L-glutamate methyl ester (membrane chemoreceptor protein)
KM: 0.017 mM for S-adenosyl-L-methionine
kcat: 0.167 s-1 for protein L-glutamate
Specific activity: 0.398 µmol/min/mg
Subunits: monomer (1 * 33000, SDS-PAGE)
Molecular weight: 32900 Da (deduced from nucleotide sequence); 33000 Da (gel filtration, SDS-PAGE)
Purification: ammonium sulfate, DEAE-cellulose, Phenyl-Sepharose, Bio-gel P-60, hydroxylapatite

Springer, W.R.; Koshland, D.E. Identification of a protein methyltransferase as the cheR gene product in the bacterial sensing system (1977), Proc. Natl. Acad. Sci. USA, 74, 533-537.
Organisms: Salmonella enterica subsp. enterica serovar Typhimurium
Natural substrates and products: S-adenosyl-L-methionine + protein L-glutamate -> S-adenosyl-L-homocysteine + protein L-glutamate methyl ester (enzyme is essential for maintaining the appropriate rate constants and levels of the regulator of the chemotactic response)
Substrates and products: S-adenosyl-L-methionine + protein L-glutamate -> S-adenosyl-L-homocysteine + protein L-glutamate methyl ester (specific for proteins in Salmonella typhimurium and E. coli membranes)
KM: 0.01 mM for S-adenosyl-L-methionine
Molecular weight: 38000 Da (gel filtration)

Burgess-Cassler, A.; Ullah, A.H.J.; Ordal, G.W. Purification and characterization of Bacillus subtilis methyl-accepting chemotaxis protein methyltransferase II (1982), J. Biol. Chem., 257, 8412-8417.
Organisms: Bacillus subtilis
Substrates and products: S-adenosyl-L-methionine + protein L-glutamate -> S-adenosyl-L-homocysteine + protein L-glutamate methyl ester (membrane-bound methyl-accepting chemotaxis proteins)
Metals and ions: Ca2+ (activates, Ca2+ is somewhat more effective than Mg2+, optimum: 5 mM Ca2+); Mg2+ (activates, Ca2+ is somewhat more effective than Mg2+, optimum: 5 mM Ca2+)
Inhibitors (-): S-adenosyl-L-homocysteine
Ki: 0.0002 mM for S-adenosyl-L-homocysteine
KM: 0.005 mM for S-adenosyl-L-methionine
Specific activity: 0.0024 µmol/min/mg
Localisation: cytoplasm
Subunits: monomer (1 * 30000, SDS-PAGE)
Molecular weight: 30000 Da (gel filtration, SDS-PAGE)
pH optimum: 6.9
pH range: 6-8 (approx. 30% of maximal activity at pH 6.0, approx. 65% of maximal activity at pH 8.0)
Temperature optimum: 20-25 °C
Storage: 0°C, 0.33 mM dithiothreitol, 0.33 mg/ml bovine serum albumin, 1 week, no loss of activity
Purification: DEAE-Biogel, CM-Biogel, ammonium sulfate, S-adenosylhomocystein affinity column

Kleene, S.J.; Toews, M.L.; Adler, J. Isolation of glutamic acid methyl ester from an Escherichia coli membrane protein involved in chemotaxis (1977), J. Biol. Chem., 252, 3214-3218.
Organisms: Escherichia coli
Substrates and products: S-adenosyl-L-methionine + protein L-glutamate -> S-adenosyl-L-homocysteine + protein L-glutamate methyl ester (membrane protein involved in chemotaxis)

Stock, J.B.; Clarke, S.; Koshland, D.E. The protein carboxylmethyltransferase involved in Escherichia coli and Salmonella typhimurium chemotaxis (1984), Methods Enzymol., 106, 310-321.
Organisms: Escherichia coli, Salmonella enterica subsp. enterica serovar Typhimurium
Substrates and products: S-adenosyl-L-methionine + protein L-glutamate -> S-adenosyl-L-homocysteine + protein L-glutamate methyl ester (specific for the methyl-accepting chemotaxis proteins) [Salmonella enterica subsp. enterica serovar Typhimurium, Escherichia coli]
pH optimum: 6.5-8.5 [Salmonella enterica subsp. enterica serovar Typhimurium, Escherichia coli]
Cloning: expression in Escherichia coli [Salmonella enterica subsp. enterica serovar Typhimurium]
Purification: partial [Salmonella enterica subsp. enterica serovar Typhimurium]

Kim, S. S-Adenosylmethionine: protein-carboxyl O-methyltransferase (protein methylase II) (1984), Methods Enzymol., 106, 295-309.
Organisms: Bacillus subtilis, Bos taurus, Escherichia coli, Homo sapiens, Mammalia, Salmonella enterica subsp. enterica serovar Typhimurium
Protein: MCP methyltransferase I and II [Bacillus subtilis]
Substrates and products: S-adenosyl-L-methionine + protein L-glutamate -> S-adenosyl-L-homocysteine + protein L-glutamate methyl ester (S-adenosyl-L-ethionine shows 2.4% donor efficiency compared to S-adenosyl-L-methionine) [Salmonella enterica subsp. enterica serovar Typhimurium, Bacillus subtilis, Escherichia coli]; S-adenosyl-L-methionine + protein L-glutamate -> S-adenosyl-L-homocysteine + protein L-glutamate methyl ester (highly specific for S-adenosylmethionine as methyl donor) [Salmonella enterica subsp. enterica serovar Typhimurium, Bacillus subtilis, Escherichia coli]; S-adenosyl-L-methionine + [follicle-stimulating hormone]-L-glutamate -> S-adenosyl-L-homocysteine + [follicle-stimulating hormone]-L-glutamate methyl ester [Bos taurus]; S-adenosyl-L-methionine + [gamma-globulin]-L-glutamate -> S-adenosyl-L-homocysteine + [gamma-globulin]-L-glutamate methyl ester [Bos taurus]; S-adenosyl-L-methionine + [histone]-L-glutamate -> S-adenosyl-L-homocysteine + [histone]-L-glutamate methyl ester [Bos taurus]; S-adenosyl-L-methionine + [pancreatic ribonuclease]-L-glutamate -> S-adenosyl-L-homocysteine + [pancreatic ribonuclease]-L-glutamate methyl ester [Bos taurus]; S-adenosyl-L-methionine + [protein]-L-glutamate -> S-adenosyl-L-homocysteine + [protein]-L-glutamate methyl ester [Bos taurus]
Metals and ions: Ca2+ (Ca2+, Mn2+, Cu2+, Zn2+, Co2+, Fe2+, Fe3+ and Mg2+ at 2 mM have no effect on enzyme activity of methyltransferase I) [Salmonella enterica subsp. enterica serovar Typhimurium, Bacillus subtilis, Escherichia coli]; Ca2+ (Mg2+ and Ca2+ activate MCP methyltransferase II) [Bacillus subtilis]; Mg2+ (Ca2+, Mn2+, Cu2+, Zn2+, Co2+, Fe2+, Fe3+ and Mg2+ at 2 mM have no effect on enzyme activity of methyltransferase I) [Salmonella enterica subsp. enterica serovar Typhimurium, Bacillus subtilis, Escherichia coli]; Mg2+ (Mg2+ and Ca2+ activate MCP methyltransferase II) [Bacillus subtilis]
Inhibitors (-): A9145C (S-adenosylmethionine analog, antifungal antibiotic) [Bos taurus, Escherichia coli]; Ca2+ (MCP methyltransferase I) [Bacillus subtilis, Escherichia coli, Salmonella enterica subsp. enterica serovar Typhimurium]; p-chloromercuribenzoate (0.4 mM, 40% inhibition, can be reversed by 12 mM 2-mercaptoethanol) [Bos taurus]; S-adenosyl-L-homocysteine (D-isomer is inactive) [Bacillus subtilis, Escherichia coli, Salmonella enterica subsp. enterica serovar Typhimurium]; S-adenosyl-L-homocysteine [Bos taurus, Homo sapiens]; sinefungin (S-adenosylmethionine analog, antifungal antibiotic) [Bos taurus, Escherichia coli]
Ki: 0.0002 mM for S-adenosyl-L-homocysteine [Bacillus subtilis]; 0.0004 mM for A9145C [Bos taurus]; 0.0009 mM for S-adenosyl-L-homocysteine [Homo sapiens, Bos taurus]; 0.0026 mM for sinefungin [Bos taurus]
KM: 0.00087 mM for S-adenosyl-L-methionine (thymus enzyme) [Bos taurus]; 0.002 mM for S-adenosyl-L-methionine (MCP methyltransferase I) [Bacillus subtilis]; 0.005 mM for S-adenosyl-L-methionine (MCP methyltransferase II) [Bacillus subtilis]; 0.0077 mM for [follicle-stimulating hormone]-L-glutamate [Bos taurus]; 0.01 mM for S-adenosyl-L-methionine [Salmonella enterica subsp. enterica serovar Typhimurium]; 0.046 mM for [gamma-globulin]-L-glutamate [Bos taurus]; 0.1 mM for [histone]-L-glutamate [Bos taurus]; 0.34 mM for [pancreatic ribonuclease]-L-glutamate [Bos taurus]
Specific activity: 0.0043 µmol/min/mg (thymus enzyme) [Bos taurus]; 0.027 µmol/min/mg (erythrocyte enzyme) [Homo sapiens]; 0.03 µmol/min/mg (brain enzyme) [Bos taurus]
Source tissue: erythrocyte [Homo sapiens]; thymus [Bos taurus]
Molecular weight: 25000 Da (gel filtration) [Mammalia]; 30000 Da (gel filtration, SDS-PAGE) [Bacillus subtilis]; 44000 Da (MCP methyltransferase I) [Bacillus subtilis]
Storage: -20°C, 20-50% glycerol, 5 mM sodium borate, 5 mM EDTA, 2.4 mM 2-mercaptoethanol, pH 9.3, 1 year, no loss of activity [Homo sapiens]
Purification: ammonium sulfate, Sephadex G-75, SAH-Sepharose, Sephadex G-75 [Homo sapiens]; brain enzyme, pH 5.1 treatment, ammonium sulfate, SAH-Sepharose, Sephadex G-100 [Bos taurus]

Rollins, C.M.; Dahlquist, F.W. Methylation of chemotaxis-specific proteins in Escherichia coli cells permeable to S-adenosylmethionine (1980), Biochemistry, 19, 4627-4632.
Organisms: Escherichia coli
Substrates and products: S-adenosyl-L-methionine + protein L-glutamate -> S-adenosyl-L-homocysteine + protein L-glutamate methyl ester (specific for the methyl-accepting chemotaxis proteins)
Inhibitors (-): A9145C (0.000001 mM, 50% inhibition); S-adenosyl-L-homocysteine (0.01 mM, 50% inhibition); sinefungin (0.00001 mM, 50% inhibition)

Clarke, S. Protein carboxyl methyltransferases: two distinct classes of enzymes (1985), Annu. Rev. Biochem., 54, 479-506.
Organisms: Bacillus subtilis, Escherichia coli, Salmonella enterica subsp. enterica serovar Typhimurium, Mammalia
Protein: occurence of the enzyme in mammalia e.g. bovine and horse is uncertain [Mammalia]
Substrates and products: S-adenosyl-L-methionine + protein L-glutamate -> S-adenosyl-L-homocysteine + protein L-glutamate methyl ester (enzyme does not catalyze the methylation of a variety of soluble proteins, including ovalbumin, ribonuclease and lysozyme) [Salmonella enterica subsp. enterica serovar Typhimurium]; S-adenosyl-L-methionine + protein L-glutamate -> S-adenosyl-L-homocysteine + protein L-glutamate methyl ester (membrane protein involved in chemotaxis) [Salmonella enterica subsp. enterica serovar Typhimurium, Bacillus subtilis, Escherichia coli]
Localisation: cytosol [Salmonella enterica subsp. enterica serovar Typhimurium, Bacillus subtilis, Escherichia coli]

Ullah, A.H.J.; Ordal, G.W. Purification and characterization of methyl-accepting chemotaxis protein methyltransferase I in Bacillus subtilis (1981), Biochem. J., 199, 795-805.
Organisms: Bacillus subtilis
Substrates and products: S-adenosyl-L-methionine + protein L-glutamate -> S-adenosyl-L-homocysteine + protein L-glutamate methyl ester (methyltransferase I is unable to methylate E. coli membranes); S-adenosyl-L-methionine + protein L-glutamate -> S-adenosyl-L-homocysteine + protein L-glutamate methyl ester (membrane protein involved in chemotaxis)
Inhibitors (-): Ca2+ (MCP methyltransferase I); S-adenosyl-L-homocysteine
Ki: 0.000065 mM for Ca2+; 0.0002 mM for S-adenosyl-L-homocysteine
Specific activity: 0.000076 µmol/min/mg
Subunits: monomer (1 * 44000, MCP methyltransferase I, SDS-PAGE)
Molecular weight: 44000 Da (gel filtration); 44000 Da (MCP methyltransferase I)

Simms, S.A.; Subbaramaiah, K. The kinetic mechanism of S-adenosyl-L-methionine: glutamylmethyltransferase from Salmonella typhimurium (1991), J. Biol. Chem., 266, 12741-12746.
Organisms: Salmonella enterica subsp. enterica serovar Typhimurium
Reaction and mechanism: S-adenosyl-L-methionine + protein L-glutamate = S-adenosyl-L-homocysteine + protein L-glutamate methyl ester (random mechanism with no abortive complexes being formed, sequential random bi bi mechanism)
Substrates and products: S-adenosyl-L-methionine + protein L-glutamate -> S-adenosyl-L-homocysteine + protein L-glutamate methyl ester
Inhibitors (-): Methylated receptor protein; S-adenosyl-L-homocysteine (competitive vs. S-adenosyl-L-methionine)

Alleman, M.M.; Mann, V.H.; Bacchi, C.J.; Yarlett, N.; Gottlieb, M.; Dwyer, D.M. Crithidia luciliae: effect of purine starvation on S-adenosyl-L-methionine uptake and protein methylation (1995), Exp. Parasitol., 81, 519-528.
Organisms: Crithidia luciliae
Specific activity: 0.0000036 µmol/min/mg (methylation of histone II-A in purine starved cells)

Perez, E.; West, A.H.; Stock, A.M.; Djordjevic, S. Discrimination between different methylation states of chemotaxis receptor Tar by receptor methyltransferase CheR (2004), Biochemistry, 43, 953-961.
Organisms: Salmonella enterica
Substrates and products: S-adenosyl-L-methionine + [chemotaxis receptor Tar]-L-glutamate -> S-adenosyl-L-homocysteine + [chemotaxis receptor Tar]-L-glutamate methyl ester
Variants: DELTA1-19 (activity is slightly reduced); K46A (moderately reduced activity); R47A (mutant protein does not express well, all of the CheR protein is found in inclusion bodies); R53A (methyltransferase activity is 4% of the wild-type activity); R56A (moderately reduced activity); R57A (mutant protein does not express well, all of the CheR protein is found in inclusion bodies); R59A (moderately reduced activity)
Cloning: expression in Escherichia coli at 30°C under the control of The T7 polymerase
Names used: CheR

Park, J.S.; Cho, J.Y.; Kim, S.S.; Bae, H.J.; Han, J.W.; Lee, H.W.; Hong, S.Y. Immunoglobulin can be functionally regulated by protein carboxylmethylation in Fc region (2006), Arch. Pharm. Res., 29, 384-393.
Organisms: Sus scrofa
Natural substrates and products: S-adenosyl-L-methionine + protein L-glutamate -> S-adenosyl-L-homocysteine + protein L-glutamate methyl ester (anti-bovine serum albumin antibody can be carboxylmethylated via spleen PCMT to a level similar to gamma-globulinglobulin. This carboxylmethylation increased the hydrophobicity of the anti-bovine serum albumin antibody up to 11.4%, and enhances the antigen-binding activity of this antibody up to 24.6%. Protein carboxylmethylation may reversibly regulate the antibody-mediated immunological events via the Fc region)
Substrates and products: S-adenosyl-L-methionine + protein L-glutamate -> S-adenosyl-L-homocysteine + protein L-glutamate methyl ester (anti-bovine serum albumin antibody can be carboxylmethylated via spleen PCMT to a level similar to gamma-globulinglobulin. This carboxylmethylation increases the hydrophobicity of the anti-bovine serum albumin antibody up to 11.4%, and enhances the antigen-binding activity of this antibody up to 24.6%)
Source tissue: spleen
Names used: PCMT; protein carboxyl O-methyltransferase

Lai, W.C.; Hazelbauer, G.L. Carboxyl-terminal extensions beyond the conserved pentapeptide reduce rates of chemoreceptor adaptational modification (2005), J. Bacteriol., 187, 5115-5121.
Organisms: Escherichia coli
Natural substrates and products: S-adenosyl-L-methionine + protein L-glutamate -> S-adenosyl-L-homocysteine + protein L-glutamate methyl ester (sensory adaptation in bacterial chemotaxis is mediated by covalent modification of chemoreceptors. Specific glutamyl residues are methylated and demethylated in reactions catalyzed by methyltransferase CheR and methylesterase CheB. Efficient modification by either enzyme is dependent on a conserved pentapeptide sequence, NWETF or NWESF, present at the extreme carboxyl terminus of high-abundance chemoreceptors. Maximal enhancement of the reactions of adaptational modification by the pentapeptide NWETF requires that this sequence is the final residues at the carboxyl terminus of a chemoreceptor. Receptors with carboxyl-terminal extensions past the pentapeptide exhibited rates of modification lower than a wild-type receptor but higher than the low rates for receptors deleted of the pentapeptide. The effect is greater for CheB-catalyzed modifications than for CheR-catalyzed methylation)
Substrates and products: S-adenosyl-L-methionine + protein L-glutamate -> S-adenosyl-L-homocysteine + protein L-glutamate methyl ester
Names used: methyltransferase CheR

Perez, E.; Zheng, H.; Stock, A.M. Identification of methylation sites in Thermotoga maritima chemotaxis receptors (2006), J. Bacteriol., 188, 4093-4100.
Organisms: Thermotoga maritima
Natural substrates and products: S-adenosyl-L-methionine + protein L-glutamate -> S-adenosyl-L-homocysteine + protein L-glutamate methyl ester (adaptation in bacterial chemotaxis involves reversible methylation of specific glutamate residues within the cytoplasmic domains of methyl-accepting chemotaxis proteins. Fifteen sites of methylation are identified within the cytoplasmic domains of four different chemoreceptors. The results establish a consensus sequence for chemoreceptor methylation sites in Thermotoga maritima that is distinct from the previously identified consensus sequence)
Substrates and products: S-adenosyl-L-methionine + protein L-glutamate -> S-adenosyl-L-homocysteine + protein L-glutamate methyl ester (methylation of specific glutamate residues within the cytoplasmic domains of methyl-accepting chemotaxis proteins: TM0429fl, TM0429c, TM1143fl, TM1143c, TM1428fl, TM1428c)

Koch, M.K.; Staudinger, W.F.; Siedler, F.; Oesterhelt, D. Physiological sites of deamidation and methyl esterification in sensory transducers of Halobacterium salinarum (2008), J. Mol. Biol., 380, 285-302.
Organisms: Halobacterium salinarum
Protein: strains S9 and WFS101
Substrates and products: S-adenosyl-L-methionine + protein L-glutamate -> S-adenosyl-L-homocysteine + protein L-glutamate methyl ester
Names used: CheR

Scott, A.E.; Simon, E.; Park, S.K.; Andrews, P.; Zusman, D.R. Site-specific receptor methylation of FrzCD in Myxococcus xanthus is controlled by a tetra-trico peptide repeat (TPR) containing regulatory domain of the FrzF methyltransferase (2008), Mol. Microbiol., 69, 724-735.
Organisms: Myxococcus xanthus
Substrates and products: S-adenosyl-L-methionine + methyl-accepting chemotaxis protein FrzCD-L-glutamate -> S-adenosyl-L-homocysteine + methyl-accepting chemotaxis protein FrzCD-L-glutamate methyl ester (full-length FrzF methylates FrzCD on a single residue, E182, while FrzF lacking tetra trico-peptide repeats methylates FrzCD on three residues, E168, E175, and E182)
Cloning: expressed in Escherichia coli strain Tuner
Purification: HisTrap HP nickel column chromatography
Names used: CheR; FrzF

Muppirala, U.K.; Desensi, S.; Lybrand, T.P.; Hazelbauer, G.L.; Li, Z. Molecular modeling of flexible arm-mediated interactions between bacterial chemoreceptors and their modification enzyme (2009), Protein Sci., 18, 1702-1714.
Organisms: Escherichia coli
Substrates and products: S-adenosyl-L-methionine + chemoreceptor carboxyl-terminal pentapeptide NWETF -> ?; S-adenosyl-L-methionine + [chemotaxis receptor Tar]-L-glutamate -> S-adenosyl-L-homocysteine + [chemotaxis receptor Tar]-L-glutamate methyl ester
Cofactors: S-adenosyl-L-methionine
Inhibitors (-): S-adenosyl-L-homocysteine
Names used: CheR

Sahr, T.; Adam, T.; Fizames, C.; Maurel, C.; Santoni, V. O-carboxyl- and N-methyltransferases active on plant aquaporins (2010), Plant Cell Physiol., 51, 2092-2104.
Organisms: Arabidopsis thaliana
Substrates and products: the catalytic efficiency of the enzyme increases when Lys3 is present in its di-methylated rather than in its nonmethylated form; S-adenosyl-L-methionine + PIP2;1 peptide -> ? (the enzyme acts on the N-terminal tail of aquaporin PIP2;1 at Glu6 and is able to methylate both the un- and dimethylated peptide forms); S-adenosyl-L-methionine + protein L-glutamate -> S-adenosyl-L-homocysteine + protein L-glutamate methyl ester
Source tissue: root (the enzyme is mostly expressed in the root endodermis and cortex)
Subunits: x * 73000, maltose binding protein-tagged enzyme, SDS-PAGE
Molecular weight: 73000 Da (x * 73000, maltose binding protein-tagged enzyme, SDS-PAGE)
Purification: maltose binding protein-tagged enzyme is purified by Ni-NTA column chromatography
Names used: glutamate-MTase; O-MTase; OMTF3

Batra, M.; Sharma, R.; Chandra, V.; Aggarwal, M.; Agarwal, U.; Gupta, P.; Singh, R.P.; Tomar, S. In silico and proteomic analysis of protein methyltransferase CheR from Bacillus subtilis (2015), Int. J. Biol. Macromol., 77, 168-180.
Organisms: Bacillus subtilis
Natural substrates and products: S-adenosyl-L-methionine + protein L-glutamate -> S-adenosyl-L-homocysteine + protein L-glutamate methyl ester
Function: metabolism (the enzyme catalyzes the methylation of the cytosolic domain of the membrane-bound chemotaxis receptors, and plays a pivotal role in the chemotactic signal transduction pathway)
Post-translational modification: phosphoprotein (phosphorylation at Thr3 in the N-terminal domain)
Subunits: x * 29000-30000, SDS-PAGE
Cloning: expressed in Escherichia coli Rosetta (DE3) cells
Purification: Ni-NTA column chromatography
Names used: chemotaxis receptor methyltransferase; CheR; protein methyltransferase

Garcia-Fontana, C.; Reyes-Darias, J.A.; Munoz-Martinez, F.; Alfonso, C.; Morel, B.; Ramos, J.L.; Krell, T. High specificity in CheR methyltransferase function: CheR2 of Pseudomonas putida is essential for chemotaxis, whereas CheR1 is involved in biofilm formation (2013), J. Biol. Chem., 288, 18987-18999.
Organisms: Pseudomonas putida, Pseudomonas putida KT 2240
Protein: cheR2 (Q88ER1), cheR3 (Q88GG4), wspC (Q88MS8) [Pseudomonas putida, Pseudomonas putida KT 2240]
Natural substrates and products: S-adenosyl-L-methionine + chemotaxis receptors McpS L-glutamate -> S-adenosyl-L-homocysteine + chemotaxis receptors McpS L-glutamate methyl ester (substrate for isoform CheR2 only) [Pseudomonas putida, Pseudomonas putida KT 2240]; S-adenosyl-L-methionine + chemotaxis receptors McpT L-glutamate -> S-adenosyl-L-homocysteine + chemotaxis receptors McpT L-glutamate methyl ester (substrate for isoform CheR2 only) [Pseudomonas putida, Pseudomonas putida KT 2240]
Substrates and products: no activity with chemotaxis receptors McpS and chemotaxis receptors McpT [Pseudomonas putida, Pseudomonas putida KT 2240]
Function: physiological function (isoform CheR1 is required for efficient biofilm formation) [Pseudomonas putida]; physiological function (isoform CheR2 is essential for chemotaxis) [Pseudomonas putida]
Subunits: monomer (1 * 32247, isoform CheR2, calculated from amino acid sequence) [Pseudomonas putida]; monomer (1 * 38600, isoform CheR2, sedimentation equilibrium ultracentrifugation) [Pseudomonas putida]
Molecular weight: 32247 Da (1 * 32247, isoform CheR2, calculated from amino acid sequence) [Pseudomonas putida]; 38600 Da (1 * 38600, isoform CheR2, sedimentation equilibrium ultracentrifugation) [Pseudomonas putida]
Thermal stability: 44 °C (isoform CheR1 has a melting temperature of 44°C) [Pseudomonas putida]; 48 °C (isoform CheR2 has a melting temperature of 48°C) [Pseudomonas putida]; 49 °C (isoform CheR3 has a melting temperature of 49°C) [Pseudomonas putida]
Cloning: expressed in Escherichia coli BL21(DE3) cells [Pseudomonas putida]; expressed in Escherichia coli C41(DE3) cells [Pseudomonas putida]
Purification: HisTrap column chromatography [Pseudomonas putida]; HisTrap column chromatography, and gel filtration [Pseudomonas putida]
Names used: CheR1 (isoform) [Pseudomonas putida]; CheR2 (isoform) [Pseudomonas putida]; CheR3 (isoform) [Pseudomonas putida]

Garcia-Fontana, C.; Lugo, A.; Krell, T. Structural biology: Specificity of the CheR2 methyltransferase in Pseudomonas aeruginosa is directed by a C-terminal pentapeptide in the McpB chemoreceptor (2014), Sci. Signal., 7, ra34.
Organisms: Pseudomonas aeruginosa
Protein: cheR2 (Q9I6V7)
Natural substrates and products: S-adenosyl-L-methionine + methyl-accepting chemotaxis protein B L-glutamate -> S-adenosyl-L-homocysteine + methyl-accepting chemotaxis protein B L-glutamate methyl ester (exklusive substrate of CheR2)
Cloning: expressed in Escherichia coli BL21(DE3) cells
Names used: CheR2

Duggan, P.; Thiel, T.; Adams, D. Symbiosis between the cyanobacterium Nostoc and the liverwort Blasia requires a CheR-type MCP methyltransferase (2013), Symbiosis, 59, 111-120.
Organisms: Nostoc punctiforme, Nostoc punctiforme ATCC 29133
Protein: Npun_R0248 (B2J4R2) [Nostoc punctiforme, Nostoc punctiforme ATCC 29133]
Natural substrates and products: S-adenosyl-L-methionine + protein L-glutamate -> S-adenosyl-L-homocysteine + protein L-glutamate methyl ester [Nostoc punctiforme, Nostoc punctiforme ATCC 29133]
Function: malfunction (enzyme gene disruption results in loss of motility and significantly impairs symbiotic competency with the liverwort Blasia pusilla) [Nostoc punctiforme]
Names used: CheR [Nostoc punctiforme]; R0248 [Nostoc punctiforme]

Batra, M.; Sharma, R.; Malik, A.; Dhindwal, S.; Kumar, P.; Tomar, S. Crystal structure of pentapeptide-independent chemotaxis receptor methyltransferase (CheR) reveals idiosyncratic structural determinants for receptor recognition (2016), J. Struct. Biol., 196, 364-374 .
Organisms: Bacillus subtilis
Natural substrates and products: S-adenosyl-L-methionine + protein L-glutamate -> S-adenosyl-L-homocysteine + protein L-glutamate methyl ester
Function: metabolism (the enzyme catalyzes methylation of specific glutamate residues in the cytoplasmic domain of methyl-accepting chemotactic protein receptors which is essential for the chemical sensing and chemotactic bacterial mobility towards favorable chemicals or away from unfavorable ones)
Crystal structure: in complex with S-adenosyl-L-homocysteine
Names used: CheR; pentapeptide-independent chemotaxis receptor methyltransferase

Li, M.; Hazelbauer, G.L. Methyltransferase CheR binds to its chemoreceptor substrates independent of their signaling conformation yet modifies them differentially (2020), Protein Sci., 29, 443-454 .
Organisms: Escherichia coli
Substrates and products: S-adenosyl-L-methionine + chemoreceptor Tar L-glutamate -> S-adenosyl-L-homocysteine + chemoreceptor Tar L-glutamate methyl ester (chemoreceptor Tar bearing the carboxylterminal pentapeptide NWETF)
Purification: Ni-NTA column chromatography
Names used: CheR